Reaction: L-xylulose 5-phosphate (MNXM1238) + Cytosolic Ribose 5 Phosphate (MNXM507439) = D-glyceraldehyde 3-phosphate (MNXM1372045) + D-sedoheptulose 7-phosphate (MNXM733314)
Not balanced or not checked.
Compounds:
- L-xylulose 5-phosphate (MNXM1238; chebi:57829), C5H9O8P, charge -2, SMILES O=C(CO)[C@H](O)[C@@H](O)COP(=O)([O-])[O-]
- Cytosolic Ribose 5 Phosphate (MNXM507439; seedM:cpd30005)
- D-glyceraldehyde 3-phosphate (MNXM1372045; chebi:59776), C3H5O6P, charge -2, SMILES O=C[C@H](O)COP(=O)([O-])[O-]
- D-sedoheptulose 7-phosphate (MNXM733314; chebi:57483), C7H13O10P, charge -2, SMILES O=C(CO)[C@@H](O)[C@H](O)[C@H](O)[C@H](O)COP(=O)([O-])[O-]

The same reaction in each source database:
- ModelSEED: L-Xylulose 5-phosphate + Cytosolic Ribose 5 Phosphate = Glyceraldehyde3-phosphate + Sedoheptulose7-phosphate

Names: Transketolase; JM_Cre_91; transketolase
EC numbers: 2.2.1.1 (transketolase)
Source identifiers: ModelSEED rxn33865
MetaNetX MNXR180393
